MNXR161274: Phospholipid: diacylglycerol acyltransferase (16:1(9Z)/20:5(5Z,8Z,11Z,14Z,17Z)/20:5(5Z,8Z,11Z,14Z,17Z))

Reaction: 1,2-Diacyl-sn-glycerol(16:1(9Z)/20:5(5Z,8Z,11Z,14Z,17Z)) (MNXM1091529) + Phosphatidylethanolamine(18:2(9Z,12Z)/20:5(5Z,8Z,11Z,14Z,17Z)) (MNXM1093896) = 1-18:2(9Z,12Z)-2-lysophosphatidylethanolamine (MNXM1091656) + Triacylglycerol (16:1(9Z)/20:5(5Z,8Z,11Z,14Z,17Z)/20:5(5Z,8Z,11Z,14Z,17Z)) (MNXM1094210)
Not balanced or not checked.

The same reaction in each source database:
- BiGG PLDAGAT_HDE_EPA_EPA_PE_16_c (Phospholipid: diacylglycerol acyltransferase (16:1(9Z)/20:5(5Z,8Z,11Z,14Z,17Z)/20:5(5Z,8Z,11Z,14Z,17Z))): 1-18:2(9Z,12Z)-2-lysophosphatidylethanolamine + Triacylglycerol (16:1(9Z)/20:5(5Z,8Z,11Z,14Z,17Z)/20:5(5Z,8Z,11Z,14Z,17Z)) = 1,2-Diacyl-sn-glycerol(16:1(9Z)/20:5(5Z,8Z,11Z,14Z,17Z)) + Phosphatidylethanolamine(18:2(9Z,12Z)/20:5(5Z,8Z,11Z,14Z,17Z))
